MNXR111729: S-adenosyl-L-methionine:juvenile hormone III acid O-methyltransferase

Reaction: S-adenosyl-L-homocysteine (MNXM1102167) + juvenile hormone III (MNXM2685) = S-adenosyl-L-methionine (MNXM1363767) + juvenile hormone III carboxylate (MNXM3627)
Mass and charge balanced.
EC numbers: 2.1.1.-; 2.1.1.325 (juvenile hormone-III synthase)

The same reaction in each source database:
- KEGG R08151 (S-adenosyl-L-methionine:juvenile hormone III acid O-methyltransferase): Juvenile hormone III acid + S-Adenosyl-L-methionine <=> Juvenile hormone III + S-Adenosyl-L-homocysteine
- MetaCyc RXN-11771: S-adenosyl-L-methionine + juvenile hormone III acid => juvenile hormone III + S-adenosyl-L-homocysteine
- Rhea 43720: juvenile hormone III carboxylate + S-adenosyl-L-methionine = juvenile hormone III + S-adenosyl-L-homocysteine
- ModelSEED rxn11537 (R08151): S-Adenosyl-L-methionine + Juvenile hormone III acid = S-Adenosyl-homocysteine + Juvenile hormone III
